Dextrorphan
Mus musculus, Comparative Toxicogenomics Database, MeSH D003917

Interactions in context:
- [CYP2D10 protein results in increased metabolism of Dextromethorphan] which results in increased chemical synthesis of Dextrorphan (PMID 30503582)
- [CYP2D11 protein results in increased metabolism of Dextromethorphan] which results in increased chemical synthesis of Dextrorphan (PMID 30503582)
- [CYP2D12 protein results in increased metabolism of Dextromethorphan] which results in increased chemical synthesis of Dextrorphan (PMID 30503582)
- [CYP2D13 protein results in increased metabolism of Dextromethorphan] which results in increased chemical synthesis of Dextrorphan (PMID 30503582)
- [CYP2D22 protein results in increased metabolism of Dextromethorphan] which results in increased chemical synthesis of Dextrorphan (PMID 30503582)
- [CYP2D26 protein results in increased metabolism of Dextromethorphan] which results in increased chemical synthesis of Dextrorphan (PMID 30503582)
- [CYP2D34 protein results in increased metabolism of Dextromethorphan] which results in increased chemical synthesis of Dextrorphan (PMID 30503582)
- [CYP2D40 protein results in increased metabolism of Dextromethorphan] which results in increased chemical synthesis of Dextrorphan (PMID 30503582)
- [CYP2D9 protein results in increased metabolism of Dextromethorphan] which results in increased chemical synthesis of Dextrorphan (PMID 30503582)

Effects on cell and tissue processes:
- Dextrorphan affects adult locomotory behavior (PMID 15723099)
- Dextrorphan results in increased adult locomotory behavior (PMID 10064839, 15084442)
